Organism: Pseudomonas aeruginosa PAO1
General function: biosynthetic process
Specific function: transferase activity, transferring glycosyl groups

Protein: probable glycosyl transferase (PA0842)